# N1-Methyl-2-pyridone-5-carboxamide
KEGG compound C05842
Also called: N'-Methyl-2-pyridone-5-carboxamide; 1-Methyl-5-carboxylamide-2-pyridone

## Properties
- Formula: C7H8N2O2
- Exact mass: 152.0586
- Mol weight: 152.15

## Reactions
- 1-Methylnicotinamide + Oxygen + H2O <=> N1-Methyl-2-pyridone-5-carboxamide + Hydrogen peroxide + H+ (R08408, EC 1.2.3.1)

## Pathways
- Nicotinate and nicotinamide metabolism (map00760)
- Metabolic pathways (map01100)

## Cross-references
- CAS: 701-44-0
- PubChem: 8135
- NIKKAJI: J121.846H
